carbendazim
Danio rerio, Comparative Toxicogenomics Database, MeSH C006698

Carbendazim results in decreased expression of mRNA:
- apaf1, bcl2a, casp3a, ccl27a, dio1, dio2, esr1, esr2b, il1b, ogg1, thraa, thrb, vtg1 (PMID 25304545)
- baxa, bcl2a, casp3a, casp8, mdm2 (PMID 26055223)

Carbendazim results in increased expression of mRNA:
- apaf1, cat, ccl27a, dio1, esr1, il1b, cxcl8b.1, sod2 (PMID 26055223)
- cxcl18b, cyp19a1a, cyp19a1b, mdm2, tp53 (PMID 25304545)

Carbendazim affects the expression of mRNA:
- bbc3, casp8, tnfb (PMID 25304545)
- ogg1 (PMID 26055223)

Interactions in context:
- [Caffeine co-treated with carbendazim co-treated with 2-hydroxyatrazine co-treated with Diuron co-treated with Malathion co-treated with Estradiol Congeners co-treated with bisphenol A co-treated with fipronil co-treated with Triclosan] results in decreased expression of CAT mRNA (PMID 29960196)
- [Caffeine co-treated with carbendazim co-treated with 2-hydroxyatrazine co-treated with Diuron co-treated with Malathion co-treated with Estradiol Congeners co-treated with bisphenol A co-treated with fipronil co-treated with Triclosan] results in increased expression of CYP19A1B mRNA (PMID 29960196)
- [Caffeine co-treated with carbendazim co-treated with 2-hydroxyatrazine co-treated with Diuron co-treated with Malathion co-treated with Estradiol Congeners co-treated with bisphenol A co-treated with fipronil co-treated with Triclosan] results in increased expression of CYP1A mRNA (PMID 29960196)
